Pathway figure: Systematic Investigation into Aging Related Genes in Brain and Their Relationship with Alzheimer’s Disease
Paper: A Systematic Investigation into Aging Related Genes in Brain and Their Relationship with Alzheimer’s Disease. Guofeng Meng, et al. PLoS One. 2016;11(3):e0150624. PMC4777381, F5

Caption: The shared pathways and processes from enrichment analysis of AD and aging related genes.
